# Cyclohexa-1,4-diene-1-carbonyl-CoA
KEGG compound C09810
Also called: Cyclohex-1,4-diene-1-carboxyl-CoA

Properties
Formula: C28H42N7O17P3S
Exact mass: 873.1571
Mol weight: 873.66

Reactions
Cyclohexa-1,5-diene-1-carbonyl-CoA <=> Cyclohexa-1,4-diene-1-carbonyl-CoA (R05610)

Pathways
Benzoate degradation (map00362)
Microbial metabolism in diverse environments (map01120)

Classification
Lipids > FA  Fatty acyls > FA07 Fatty esters > FA0705 Fatty acyl CoAs

Cross-references
PubChem: 11998
LIPIDMAPS: LMFA07050309
NIKKAJI: J2.771.135I
